# endonuclease
KEGG ortholog K07503
Symbol: nucS
EC: 3.1.-.-

Functional classification
- KEGG Orthology (KO) > Not Included in Pathway or Brite > Unclassified: metabolism > Enzymes with EC numbers

Genes in model organisms
- Mycobacterium tuberculosis H37Rv: Rv1321

Cross-references
- COG: COG1637

References
- Ren B et al. Structure and function of a novel endonuclease acting on branched DNA substrates. EMBO J 28:2479-89 (2009) doi:10.1038/emboj.2009.192
- Creze C et al. Modulation of the Pyrococcus abyssi NucS endonuclease activity by replication clamp at functional and structural levels. J Biol Chem 287:15648-60 (2012) doi:10.1074/jbc.M112.346361
